Ortholog: uncharacterized protein
KEGG ortholog K06996

[Functional classification]
- KEGG Orthology (KO) > Not Included in Pathway or Brite > Poorly characterized > Function unknown

[Genes in model organisms]
- Mycobacterium tuberculosis H37Rv: TB27.3, Rv0911
- Pseudomonas aeruginosa PAO1: PA1672

[Cross-references]
- COG: COG3324
